MNXR195091: dihydropyrimidinase

Reaction: N-Carbamoylnorvaline (MNXM1133064) = 5-Propylhydantoin (MNXM1133065) + H2O (WATER)
Mass and charge balanced.
Compounds:
- N-Carbamoylnorvaline (MNXM1133064; sabiorkM:31996), C6H12N2O3, charge 0, SMILES CCCC(NC(=N)O)C(=O)O
- 5-Propylhydantoin (MNXM1133065; sabiorkM:31997), C6H10N2O2, charge 0, SMILES CCCC1N=C(O)N=C1O
- H2O (WATER; mnx:WATER), H2O, charge 0, SMILES [H]O[H]
EC numbers: 3.5.2.2 (dihydropyrimidinase)

The same reaction in each source database:
- SABIO-RK 15697: H2O + 5-Propylhydantoin = N-Carbamoylnorvaline
